Pathway figure: Depression, Rather Than Cancer-Related Fatigue or Insomnia, Decreased the Quality of Life of Cancer Patients
Paper: Depression, Rather Than Cancer-Related Fatigue or Insomnia, Decreased the Quality of Life of Cancer Patients. Sungook Yeo, et al. Cancer Res Treat. 2021 Jul;53(3):641-649. PMC8291176, F2

Caption: Pathway analysis result. C-DBS, Cancer-Related Dysfunctional beliefs about Sleep; Faigue (NRS), Fatigue Numeric Rating Scale; FoP, Fear of Progression; ISI, Insomnia Severity Index; Pain (NRS), Pain Numeric Rating Scale; PHQ-9, Patient Health Questionnaire-9; STAI, State-Trait Anxiety Inventory; TIB/d, time in bed during 24 hours; WHO-5 QoL, WHO-5 Questionnaire.
